Relations of Homo sapiens PIGU in Comparative Toxicogenomics Database, through Pathway Commons

PIGU is affected by Copper [PMID 20971185]; N(alpha)-methyl-L-tryptophan [PMID 31054353]; acrolein [PMID 32699268]; aflatoxin B1 [PMID 27153756]; alpha-pinene [PMID 32699268]; aristolochic acid A [PMID 33212167]; benzo[a]pyrene [PMID 20064835, 27901495]; copper(II) sulfate [PMID 19549813]; doxorubicin [PMID 29803840]; folic acid [PMID 21867686]; ozone [PMID 32699268]; perfluorooctanoic acid [PMID 26879310]; selenomethionine [PMID 17222674]; valproic acid [PMID 23179753]; volatile organic compound [PMID 32699268].